Biotin biosynthesis in Mycobacterium bovis (strain BCG / Pasteur 1173P2)

Class: Cofactor biosynthesis

Member: 8-amino-7-oxononanoate synthase, gene BCG_1622, UniProt A1KJ00, EC 2.3.1.47
  6-carboxyhexanoyl-[ACP] + L-alanine + H(+) = (8S)-8-amino-7-oxononanoate + holo-[ACP] + CO2 [RHEA:42288]
  Cofactors: pyridoxal 5'-phosphate

Sub-pathway: biotin from 7,8-diaminononanoate
Step 1 of 2: ATP-dependent dethiobiotin synthetase BioD, gene bioD (BCG_1623), UniProt A1KJ01, EC 6.3.3.3
  (7R,8S)-7,8-diammoniononanoate + CO2 + ATP = (4R,5S)-dethiobiotin + ADP + phosphate + 3 H(+) [RHEA:15805]
  Cofactors: Mg(2+)
  Location: Cytoplasm
  Function: Catalyzes a mechanistically unusual reaction, the ATP-dependent insertion of CO2 between the N7 and N8 nitrogen atoms of 7,8-diaminopelargonic acid (DAPA, also called 7,8-diammoniononanoate) to form a ureido ring.
  Evidence for the pathway: by sequence model
Step 2 of 2: Biotin synthase, gene bioB (BCG_1627), UniProt A1KJ05, EC 2.8.1.6
  (4R,5S)-dethiobiotin + (sulfur carrier)-SH + 2 reduced [2Fe-2S]-[ferredoxin] + 2 S-adenosyl-L-methionine = (sulfur carrier)-H + biotin + 2 5'-deoxyadenosine + 2 L-methionine + 2 oxidized [2Fe-2S]-[ferredoxin] [RHEA:22060]
  Cofactors: [4Fe-4S] cluster, [2Fe-2S] cluster
  Function: Catalyzes the conversion of dethiobiotin (DTB) to biotin by the insertion of a sulfur atom into dethiobiotin via a radical-based mechanism.
  Evidence for the pathway: by sequence model
